A biochemical reaction

Equation
(+)-Germacrene A + 3 [Reduced NADPH---hemoprotein reductase] + 3 Oxygen <=> Germacrene A acid + 3 [Oxidized NADPH---hemoprotein reductase] + 4 H2O

Compounds
H2O (C00001, H2O)
Oxygen (C00007, O2)
[Reduced NADPH---hemoprotein reductase] (C03024)
[Oxidized NADPH---hemoprotein reductase] (C03161)
(+)-Germacrene A (C16141, C15H24)
Germacrene A acid (C19678, C15H22O2)

Substrate-product pairs
(+)-Germacrene A / Germacrene A acid (RC02089)

This reaction is (+)-germacrene-A,[reduced NADPH---hemoprotein reductase]:oxygen oxidoreductase (12-hydroxylating).
KEGG reaction R12128

Enzymes
germacrene A hydroxylase (EC 1.14.14.95)

Comment
three-step reaction (see R09549+R12129+R12130)

Cross-references
RHEA: 30306
